pleuromutilin biosynthetic gene cluster (FunBGCs FBGC00434)

Organism: Rhodocybe pseudopiperita ATCC 20527
Core enzymes: TC (PbcA), PPPS

Genes, in cluster order
- ple1 (BCI98769.1; 523 aa, +): cytochrome P450 monooxygenase Ple1
- ple2 (BCI98770.1; 377 aa, -): acetyltransferase Ple2
- ple3 (BCI98771.1; 959 aa, -): terpene synthase Ple3
- ple4 (BCI98772.1; 350 aa, +): geranylgeranyl pyrophosphate synthase Ple4
- ple5 (BCI98773.1; 523 aa, -): cytochrome P450 monooxygenase Ple5
- ple6 (BCI98774.1; 525 aa, -): cytochrome P450 monooxygenase Ple6
- ple7 (BCI98775.1; 253 aa, +): short-chain dehydrogenase/reductase Ple7

References: PMID 28924980, doi:10.1002/cbic.201700434